Organism: Homo sapiens

Receptors in cell-cell communication lists:
CD33 (Myeloid cell surface antigen CD33): listed by Cellinker (via LIANA), NicheNet v2
IFNGR1 (Interferon gamma receptor 1): listed by Cellinker (via LIANA), NicheNet v2

Ligand: SIGLEC14
Protein name: Sialic acid-binding Ig-like lectin 14